Gene cluster studied by experiment.
Organism: Bifidobacterium longum
Genome: PJEE01000011.1, 293988-308944
Loci: APC1464_1419-APC1464_1430
Evidence: gene trait matching exercise
PMID: 29310579

Genes in order:

APC1464_1419, 1-345 (+): hypothetical protein
APC1464_1420, 608-790 (-): hypothetical protein
APC1464_1421, 981-2960 (-): CAZyme, GH120
APC1464_1422, 3023-3655 (-): galactoside O-acetyltransferase
APC1464_1423, 3728-5500 (-): CAZyme, GH43_12
APC1464_1424, 5577-7196 (-): CAZyme, GH43_11 + CBM91
APC1464_1425, 7312-8208 (-): transporter, TC 3.A.1.1.25
APC1464_1426, 8205-9257 (-): transporter, TC 3.A.1.1.25
APC1464_1427, 9351-10664 (-): transporter, TC 3.A.1.1.21
APC1464_1428, 11003-12043 (+): transcription factor, LacI,DBD-SUPERFAMILY + 0036955
APC1464_1429, 12052-13251 (-): NADH-dependent butanol dehydrogenase 1
APC1464_1430, 13608-14957 (-): xylose isomerase

This is xylan degradation locus of Bifidobacterium longum (PUL0294).